Regulator: GTF2A2 (general transcription factor IIA subunit 2)
Species: Homo sapiens
Database: CollecTRI2
Regulator class: candidate transcription cofactor
Content: signed links from curated resources and from text mining of abstracts (ExTRI2); counts in brackets are statements of an increase or a decrease

Activated targets (4):
- IGF2 (insulin like growth factor 2): ExTRI2; PMID 30971498
- HSPA4 (heat shock protein family A (Hsp70) member 4): ExTRI2; PMID 9632777
- FOS (Fos proto-oncogene, AP-1 transcription factor subunit): ExTRI2; PMID 9632777
- BGLAP (bone gamma-carboxyglutamate protein): ExTRI2; PMID 18171674

Repressed targets (1):
- TBPL1 (TATA-box binding protein like 1): ExTRI2; PMID 14570910
